BRD4770
Homo sapiens, Comparative Toxicogenomics Database, MeSH C586537

BRD4770 results in decreased expression of protein:
- EHMT2 (PMID 27217333)

BRD4770 results in increased expression of mRNA:
- PDK4 (PMID 27217333)

BRD4770 results in increased expression of protein:
- PDK4 (PMID 27217333)

Interactions in context:
- BRD4770 inhibits the reaction [EHMT2 protein binds to PDK4 promoter] (PMID 27217333)
- BRD4770 inhibits the reaction [sodium arsenite promotes the reaction [EHMT2 protein binds to PDK4 promoter]] (PMID 27217333)
- sodium arsenite inhibits the reaction [BRD4770 results in decreased expression of EHMT2 protein] (PMID 27217333)
- sodium arsenite inhibits the reaction [BRD4770 results in increased expression of PDK4 mRNA] (PMID 27217333)
- sodium arsenite inhibits the reaction [BRD4770 results in increased expression of PDK4 protein] (PMID 27217333)

Effects on cell and tissue processes:
- BRD4770 results in decreased histone H3-K9 dimethylation, in Hepatocytes, Cell Line, Tumor (PMID 27217333)
- BRD4770 results in decreased histone H3-K9 trimethylation, in Hepatocytes, Cell Line, Tumor (PMID 27217333)
